EC 1.3.99.36: cypemycin cysteine dehydrogenase (decarboxylating)

Reaction catalysed:
- [cypemycin](1-18)-L-Cys-L-Leu-L-Val-L-Cys + A = C(3,19),S(21)-[cypemycin](1-18)-L-Ala-L-Leu-N-thioethenyl-L-valinamide + hydrogen sulfide + AH2 + CO2
Other names: cypemycin decarboxylase
Comments:
- Cypemycin, isolated from the bacterium Streptomyces sp. OH-4156, is a peptide antibiotic, member of the linaridins, a class of post-translationally modified ribosomally synthesized peptides.
- The enzyme decarboxylates and reduces the C-terminal L-cysteine residue, producing a reactive ethenethiol group that reacts with a dethiolated cysteine upstream to form an aminovinyl-methyl-cysteine loop that is important for the antibiotic activity of the mature peptide.
- Formerly EC 1.3.99.n3.
Class: Oxidoreductases (EC 1.-.-.-) > Acting on the CH-CH group of donors (EC 1.3.-.-) > With other acceptors (EC 1.3.99.-)
Rhea reactions: [cypemycin](1-18)-L-Cys-L-Leu-L-Val-L-Cys + A = C(3,19),S(21)-[cypemycin](1-18)-L-Ala-L-Leu-N-thioethenyl-L-valinamide + hydrogen sulfide + AH2 + CO2 (RHEA:10904)

Swiss-Prot proteins (1 in 1 organisms):
- Streptomyces sp: cypD (E5KIB9)
